hsa-miR-1278
Homo sapiens, miRTarBase

Content: experimentally tested microRNA to target interactions; genes are those of the organism named

Weak evidence from HITS-CLIP, PMID 19536157 (1):
NQO2

Weak evidence from HITS-CLIP, PMID 23313552 (5):
- SARAF (store-operated calcium entry associated regulatory factor)
- TM4SF1 (transmembrane 4 L six family member 1)
- HERPUD2 (HERPUD family member 2)
- CEP135 (centrosomal protein 135)
- TBL1XR1 (TBL1X/Y related 1)

Weak evidence from HITS-CLIP, PMID 23824327 (4):
CARHSP1 EMC7 MICA PIAS1

Weak evidence from HITS-CLIP, PMID 27418678 (1):
- SEMA6D (semaphorin 6D)

Weak evidence from HITS-CLIP, PMID 28735896 (1):
- BCAS3 (BCAS3 microtubule associated cell migration factor)

Weak evidence from PAR-CLIP, PMID 20371350 (5):
CCNB1, LBR, RNPS1, SPRTN, URGCP-MRPS24

Weak evidence from PAR-CLIP, PMID 21572407 (7):
- MED21 (mediator complex subunit 21)
- PLEKHA1 (pleckstrin homology domain containing A1)
- TMEM63A (transmembrane protein 63A)
- TRIM33 (tripartite motif containing 33)
- YWHAZ (tyrosine 3-monooxygenase/tryptophan 5-monooxygenase activation protein zeta)
- ZNF146 (zinc finger protein 146)
- ZNF84 (zinc finger protein 84)

Weak evidence from PAR-CLIP, PMID 22012620 (8):
- AZI2 (5-azacytidine induced 2)
- LGSN (lengsin, lens protein with glutamine synthetase domain)
- MDM2 (MDM2 proto-oncogene)
- PYGO1 (pygopus family PHD finger 1)
- RBM22 (RNA binding motif protein 22)
- RTTN (rotatin)
- SFT2D2 (SFT2 domain containing 2)
- TOP1MT (DNA topoisomerase I mitochondrial)

Weak evidence from PAR-CLIP, PMID 22100165 (2):
- IST1 (IST1 factor associated with ESCRT-III)
- TMEM164 (transmembrane protein 164)

Weak evidence from PAR-CLIP, PMID 23446348 (11):
A1CF, C11orf58, FEM1C, GRIK3, RBM8A, RPS7, SAR1A, SETD5, TENT4B, TRIM73, TRIM74

Weak evidence from PAR-CLIP, PMID 23592263 (2):
HSP90AA1, MRPL9

Weak evidence from PAR-CLIP, PMID 24398324 (1):
SPPL2A

Weak evidence from PAR-CLIP, PMID 26701625 (1):
CAPNS1

Weak evidence from PAR-CLIP, PMID 27292025 (2):
- MGAT1 (alpha-1,3-mannosyl-glycoprotein 2-beta-N-acetylglucosaminyltransferase)
- ZNF669 (zinc finger protein 669)
